Valproic Acid (part 3 of 3)
Rattus norvegicus, Comparative Toxicogenomics Database, MeSH D014635

- Valproic Acid affects lipid catabolic process, in Brain (PMID 32662911)
- Valproic Acid affects lipid catabolic process, in Cerebral Cortex (PMID 28988495)
- Valproic Acid affects lipid catabolic process, in Lung (PMID 34309930)
- [Valproic Acid affects lipid catabolic process] which results in increased abundance of Malondialdehyde, in Brain (PMID 32662911)
- [Valproic Acid affects lipid catabolic process] which results in increased abundance of Malondialdehyde, in Cerebral Cortex (PMID 28988495)
- [Valproic Acid affects lipid catabolic process] which results in increased abundance of Malondialdehyde, in Lung (PMID 34309930)
- caffeic acid inhibits the reaction [Valproic Acid results in increased lipid oxidation], in Kidney (PMID 29968957)
- caffeic acid inhibits the reaction [[Valproic Acid results in increased lipid oxidation] which results in increased abundance of Malondialdehyde], in Kidney (PMID 29968957)
- Edaravone inhibits the reaction [[Valproic Acid results in increased lipid oxidation] which results in increased abundance of Malondialdehyde], in Intestine, Small (PMID 25304967)
- Valproic Acid results in increased lipid oxidation, in Kidney (PMID 29968957)
- Valproic Acid results in increased lipid oxidation, in Cerebral Cortex (PMID 37357844)
- Valproic Acid results in increased lipid oxidation, in Cerebellum (PMID 37357844)
- Valproic Acid results in increased lipid oxidation, in Hippocampus (PMID 37357844)
- Valproic Acid results in increased lipid oxidation, in Lens, Crystalline (PMID 25504687)
- Valproic Acid results in increased lipid oxidation, in Intestine, Small (PMID 25304967)
- [Valproic Acid results in increased lipid oxidation] which results in increased abundance of Malondialdehyde, in Kidney (PMID 29968957)
- [Valproic Acid results in increased lipid oxidation] which results in increased abundance of Malondialdehyde, in Cerebral Cortex (PMID 37357844)
- [Valproic Acid results in increased lipid oxidation] which results in increased abundance of Malondialdehyde, in Cerebellum (PMID 37357844)
- [Valproic Acid results in increased lipid oxidation] which results in increased abundance of Malondialdehyde, in Hippocampus (PMID 37357844)
- [Valproic Acid results in increased lipid oxidation] which results in increased abundance of Malondialdehyde, in Lens, Crystalline (PMID 25504687)
- [Valproic Acid results in increased lipid oxidation] which results in increased abundance of Malondialdehyde, in Intestine, Small (PMID 25304967)
- Vitamin U inhibits the reaction [[Valproic Acid results in increased lipid oxidation] which results in increased abundance of Malondialdehyde], in Lens, Crystalline (PMID 25504687)
- syringic acid inhibits the reaction [Valproic Acid results in increased locomotion involved in locomotory behavior] (PMID 37357844)
- Valproic Acid results in increased locomotion involved in locomotory behavior (PMID 37357844)
- Valproic Acid results in increased lysine-acetylated histone binding, in Dopaminergic Neurons, Cell Line (PMID 28743636)
- Valproic Acid inhibits the reaction [Mechlorethamine results in increased macrophage activation], in Lung (PMID 28184907)
- [Valproic Acid results in decreased maternal process involved in female pregnancy] which results in decreased maternal placenta development, in Body Regions (PMID 32437819)
- Valproic Acid results in decreased maternal process involved in female pregnancy, in Body Regions (PMID 32437819)
- [Valproic Acid results in decreased maternal process involved in female pregnancy] which results in decreased positive regulation of multicellular organism growth, in Body Regions (PMID 32437819)
- Silymarin inhibits the reaction [Valproic Acid results in increased membrane lipid catabolic process], in Liver (PMID 35543257)
- syringic acid inhibits the reaction [Valproic Acid results in increased membrane lipid catabolic process], in Liver (PMID 35543257)
- Valproic Acid results in increased membrane lipid catabolic process, in Liver (PMID 35543257)
- [Ketamine co-treated with Midazolam co-treated with Valproic Acid] inhibits the reaction [[Sarin co-treated with [Atropine co-treated with trimethylene-bis(4-hydroxyiminomethylpyridinium)]] results in increased microglial cell proliferation], in Piriform Cortex (PMID 33823148)
- [Ketamine co-treated with Midazolam co-treated with Valproic Acid] inhibits the reaction [[Sarin co-treated with [Atropine co-treated with trimethylene-bis(4-hydroxyiminomethylpyridinium)]] results in increased microglial cell proliferation], in Frontal Lobe (PMID 33823148)
- [Ketamine co-treated with Midazolam co-treated with Valproic Acid] inhibits the reaction [[Sarin co-treated with [Atropine co-treated with trimethylene-bis(4-hydroxyiminomethylpyridinium)]] results in increased microglial cell proliferation], in Thalamus (PMID 33823148)
- [Ketamine co-treated with Midazolam co-treated with Valproic Acid] inhibits the reaction [[Sarin co-treated with [Atropine co-treated with trimethylene-bis(4-hydroxyiminomethylpyridinium)]] results in increased microglial cell proliferation], in CA1 Region, Hippocampal (PMID 33823148)
- [Ketamine co-treated with Midazolam co-treated with Valproic Acid] inhibits the reaction [[Sarin co-treated with [Atropine co-treated with trimethylene-bis(4-hydroxyiminomethylpyridinium)]] results in increased microglial cell proliferation], in CA3 Region, Hippocampal (PMID 33823148)
- [Ketamine co-treated with Midazolam co-treated with Valproic Acid] inhibits the reaction [[Sarin co-treated with [Atropine co-treated with trimethylene-bis(4-hydroxyiminomethylpyridinium)]] results in decreased microtubule cytoskeleton organization], in Frontal Lobe (PMID 33823148)
- [Ketamine co-treated with Midazolam co-treated with Valproic Acid] inhibits the reaction [[Sarin co-treated with [Atropine co-treated with trimethylene-bis(4-hydroxyiminomethylpyridinium)]] results in decreased microtubule cytoskeleton organization], in Piriform Cortex (PMID 33823148)
- [Ketamine co-treated with Midazolam co-treated with Valproic Acid] inhibits the reaction [[Sarin co-treated with [Atropine co-treated with trimethylene-bis(4-hydroxyiminomethylpyridinium)]] results in decreased microtubule cytoskeleton organization], in Thalamus (PMID 33823148)
- [Ketamine co-treated with Midazolam co-treated with Valproic Acid] inhibits the reaction [[Sarin co-treated with [Atropine co-treated with trimethylene-bis(4-hydroxyiminomethylpyridinium)]] results in decreased microtubule cytoskeleton organization], in CA1 Region, Hippocampal (PMID 33823148)
- [Ketamine co-treated with Midazolam co-treated with Valproic Acid] inhibits the reaction [[Sarin co-treated with [Atropine co-treated with trimethylene-bis(4-hydroxyiminomethylpyridinium)]] results in decreased microtubule cytoskeleton organization], in CA3 Region, Hippocampal (PMID 33823148)
- Valproic Acid affects motor behavior (PMID 33991534)
- Vitamin A deficiency promotes the reaction [Valproic Acid affects motor behavior] (PMID 33991534)
- Edaravone inhibits the reaction [[Valproic Acid affects N-acetylneuraminate metabolic process] which results in increased abundance of N-Acetylneuraminic Acid], in Intestine, Small (PMID 25304967)
- Valproic Acid affects N-acetylneuraminate metabolic process, in Intestine, Small (PMID 25304967)
- [Valproic Acid affects N-acetylneuraminate metabolic process] which results in increased abundance of N-Acetylneuraminic Acid, in Intestine, Small (PMID 25304967)
- Valproic Acid inhibits the reaction [Thioacetamide results in increased necrotic cell death], in Liver (PMID 24812151)
- Valproic Acid results in increased necrotic cell death, in Liver (PMID 17994530, 34420476)
- Vitamin U inhibits the reaction [Valproic Acid results in increased necrotic cell death], in Liver (PMID 34420476)
- Valproic Acid results in decreased negative gravitaxis (PMID 29427782)
- Valproic Acid results in decreased negative regulation of establishment of bipolar cell polarity, in Hepatocytes (PMID 31368504)
- Valproic Acid results in increased negative regulation of histone H3-K9 acetylation, in Hippocampus (PMID 36535311)
- Valproic Acid results in increased negative regulation of neuronal action potential, in Cerebral Cortex, Neurons, Cells, Cultured (PMID 29596924)
- syringic acid inhibits the reaction [Valproic Acid affects neuromuscular process controlling balance] (PMID 37357844)
- Valproic Acid affects neuromuscular process controlling balance (PMID 37357844)
- syringic acid inhibits the reaction [Valproic Acid results in increased neuron apoptotic process], in Cerebral Cortex (PMID 37357844)
- Valproic Acid results in increased neuron apoptotic process, in Cerebral Cortex (PMID 37357844)
- Valproic Acid results in decreased neuron development, in Hippocampus, Neurons (PMID 35254616)
- PLAT protein mutant form inhibits the reaction [Valproic Acid results in increased neuron projection extension], in Neurons, Cells, Cultured (PMID 23378038)
- pyrazolanthrone inhibits the reaction [Valproic Acid results in increased neuron projection extension], in Neurons, Cells, Cultured (PMID 23378038)
- SERPINE1 protein inhibits the reaction [Valproic Acid results in increased neuron projection extension], in Neurons, Cells, Cultured (PMID 23378038)
- [[Valproic Acid results in decreased activity of SERPINE1 protein] which results in increased activity of PLAT protein] which results in increased neuron projection extension, in Astrocytes, Cells, Cultured (PMID 23378038)
- Valproic Acid results in increased neuron projection extension, in Neurons, Cells, Cultured (PMID 23378038)
- [Valproic Acid results in increased positive regulation of JNK cascade] which results in increased neuron projection extension, in Astrocytes, Cells, Cultured (PMID 23378038)
- Cysteine inhibits the reaction [[Valproic Acid affects nitric oxide metabolic process] which results in increased abundance of Nitric Oxide], in Cerebral Cortex (PMID 28988495)
- Edaravone inhibits the reaction [[Valproic Acid affects nitric oxide metabolic process] which results in increased abundance of Nitric Oxide], in Lung (PMID 34309930)
- Thioctic Acid inhibits the reaction [[Valproic Acid affects nitric oxide metabolic process] which results in increased abundance of Nitric Oxide], in Brain (PMID 32662911)
- Valproic Acid affects nitric oxide metabolic process, in Brain (PMID 32662911)
- Valproic Acid affects nitric oxide metabolic process, in Cerebral Cortex (PMID 28988495)
- Valproic Acid affects nitric oxide metabolic process, in Lung (PMID 34309930)
- [Valproic Acid affects nitric oxide metabolic process] which results in increased abundance of Nitric Oxide, in Brain (PMID 32662911)
- [Valproic Acid affects nitric oxide metabolic process] which results in increased abundance of Nitric Oxide, in Cerebral Cortex (PMID 28988495)
- [Valproic Acid affects nitric oxide metabolic process] which results in increased abundance of Nitric Oxide, in Lung (PMID 34309930)
- [Ketamine co-treated with Midazolam co-treated with Valproic Acid] inhibits the reaction [[Sarin co-treated with [Atropine co-treated with trimethylene-bis(4-hydroxyiminomethylpyridinium)]] results in increased positive regulation of astrocyte activation], in Frontal Lobe (PMID 33823148)
- [Ketamine co-treated with Midazolam co-treated with Valproic Acid] inhibits the reaction [[Sarin co-treated with [Atropine co-treated with trimethylene-bis(4-hydroxyiminomethylpyridinium)]] results in increased positive regulation of astrocyte activation], in Piriform Cortex (PMID 33823148)
- [Ketamine co-treated with Midazolam co-treated with Valproic Acid] inhibits the reaction [[Sarin co-treated with [Atropine co-treated with trimethylene-bis(4-hydroxyiminomethylpyridinium)]] results in increased positive regulation of astrocyte activation], in Thalamus (PMID 33823148)
- [Ketamine co-treated with Midazolam co-treated with Valproic Acid] inhibits the reaction [[Sarin co-treated with [Atropine co-treated with trimethylene-bis(4-hydroxyiminomethylpyridinium)]] results in increased positive regulation of astrocyte activation], in CA1 Region, Hippocampal (PMID 33823148)
- [Ketamine co-treated with Midazolam co-treated with Valproic Acid] inhibits the reaction [[Sarin co-treated with [Atropine co-treated with trimethylene-bis(4-hydroxyiminomethylpyridinium)]] results in increased positive regulation of astrocyte activation], in CA3 Region, Hippocampal (PMID 33823148)
- PLAT protein mutant form inhibits the reaction [Valproic Acid results in increased positive regulation of collateral sprouting], in Neurons, Cells, Cultured (PMID 23378038)
- pyrazolanthrone inhibits the reaction [Valproic Acid results in increased positive regulation of collateral sprouting], in Neurons, Cells, Cultured (PMID 23378038)
- SERPINE1 protein inhibits the reaction [Valproic Acid results in increased positive regulation of collateral sprouting], in Neurons, Cells, Cultured (PMID 23378038)
- Valproic Acid results in increased positive regulation of collateral sprouting, in Neurons, Cells, Cultured (PMID 23378038)
- Valproic Acid results in increased positive regulation of cytokine production involved in inflammatory response, in Prefrontal Cortex (PMID 32240654)
- Valproic Acid results in increased positive regulation of cytokine production involved in inflammatory response, in Intestines (PMID 32240654)
- Valproic Acid results in increased positive regulation of cytokine production involved in inflammatory response, in Serum (PMID 32240654)
- Dietary Fats promotes the reaction [Valproic Acid results in decreased positive regulation of fatty acid beta-oxidation], in Liver (PMID 24442146)
- Valproic Acid results in decreased positive regulation of fatty acid beta-oxidation, in Liver (PMID 24442146)
- Valproic Acid promotes the reaction [Mechlorethamine results in increased positive regulation of histone H3-K9 acetylation], in Lung, Macrophages (PMID 28184907)
- Silymarin inhibits the reaction [Valproic Acid results in increased positive regulation of inflammatory response], in Liver (PMID 35543257)
- syringic acid inhibits the reaction [Valproic Acid results in increased positive regulation of inflammatory response], in Liver (PMID 35543257)
- Valproic Acid results in increased positive regulation of inflammatory response, in Liver (PMID 35543257)
- Valproic Acid results in increased positive regulation of JNK cascade, in Astrocytes, Cells, Cultured (PMID 23378038)
- [Valproic Acid results in increased positive regulation of JNK cascade] which results in decreased activity of SERPINE1 protein, in Astrocytes, Cells, Cultured (PMID 23378038)
- Valproic Acid inhibits the reaction [Mechlorethamine results in increased positive regulation of macrophage differentiation], in Lung, Macrophages (PMID 28184907)
- Valproic Acid results in increased positive regulation of microglial cell activation, in Hippocampus (PMID 30404997)
- Valproic Acid results in decreased positive regulation of multicellular organism growth, in Body Regions (PMID 29427782)
- Silymarin inhibits the reaction [Valproic Acid results in increased positive regulation of necrotic cell death], in Liver (PMID 35543257)
- syringic acid inhibits the reaction [Valproic Acid results in increased positive regulation of necrotic cell death], in Liver (PMID 35543257)
- Valproic Acid results in increased positive regulation of necrotic cell death, in Liver (PMID 35543257)
- [Ketamine co-treated with Midazolam co-treated with Valproic Acid] inhibits the reaction [[Sarin co-treated with [Atropine co-treated with trimethylene-bis(4-hydroxyiminomethylpyridinium)]] results in increased positive regulation of neuron death], in Frontal Lobe (PMID 33823148)
- [Ketamine co-treated with Midazolam co-treated with Valproic Acid] inhibits the reaction [[Sarin co-treated with [Atropine co-treated with trimethylene-bis(4-hydroxyiminomethylpyridinium)]] results in increased positive regulation of neuron death], in Piriform Cortex (PMID 33823148)
- [Ketamine co-treated with Midazolam co-treated with Valproic Acid] inhibits the reaction [[Sarin co-treated with [Atropine co-treated with trimethylene-bis(4-hydroxyiminomethylpyridinium)]] results in increased positive regulation of neuron death], in Thalamus (PMID 33823148)
- [Ketamine co-treated with Midazolam co-treated with Valproic Acid] inhibits the reaction [[Sarin co-treated with [Atropine co-treated with trimethylene-bis(4-hydroxyiminomethylpyridinium)]] results in increased positive regulation of neuron death], in CA1 Region, Hippocampal (PMID 33823148)
- [Ketamine co-treated with Midazolam co-treated with Valproic Acid] inhibits the reaction [[Sarin co-treated with [Atropine co-treated with trimethylene-bis(4-hydroxyiminomethylpyridinium)]] results in increased positive regulation of neuron death], in CA3 Region, Hippocampal (PMID 33823148)
- Valproic Acid results in increased positive regulation of p38MAPK cascade, in Astrocytes, Cells, Cultured (PMID 23378038)
- Valproic Acid results in increased positive regulation of renal sodium excretion, in Urine (PMID 28693025)
- [Ketamine co-treated with Midazolam co-treated with Valproic Acid] inhibits the reaction [[Sarin co-treated with [Atropine co-treated with trimethylene-bis(4-hydroxyiminomethylpyridinium)]] results in increased prostaglandin production involved in inflammatory response], in Brain (PMID 33823148)
- [Ketamine co-treated with Midazolam co-treated with Valproic Acid] inhibits the reaction [[[Sarin co-treated with [Atropine co-treated with trimethylene-bis(4-hydroxyiminomethylpyridinium)]] results in increased prostaglandin production involved in inflammatory response] which results in increased abundance of Dinoprostone], in Brain (PMID 33823148)
- [Vitamin U co-treated with Valproic Acid] results in decreased protein-glutamine gamma-glutamyltransferase activity, in Liver (PMID 34420476)
- Edaravone inhibits the reaction [Valproic Acid results in increased protein oxidation], in Lung (PMID 34309930)
- Thioctic Acid inhibits the reaction [Valproic Acid results in increased protein oxidation], in Brain (PMID 32662911)
- Valproic Acid results in increased protein oxidation, in Brain (PMID 32662911, 34309959)
- Valproic Acid results in increased protein oxidation, in Lung (PMID 34309930)
- Vitamin B 6 inhibits the reaction [Valproic Acid results in increased protein oxidation], in Brain (PMID 34309959)
- Thioctic Acid inhibits the reaction [Valproic Acid results in decreased P-type sodium:potassium-exchanging transporter activity], in Brain (PMID 32662911)
- Valproic Acid results in decreased P-type sodium:potassium-exchanging transporter activity, in Brain (PMID 32662911)
- Edaravone inhibits the reaction [[Valproic Acid affects reactive oxygen species metabolic process] which results in increased abundance of Reactive Oxygen Species], in Lung (PMID 34309930)
- Valproic Acid affects reactive oxygen species metabolic process, in Brain (PMID 34309959)
- Valproic Acid affects reactive oxygen species metabolic process, in Lung (PMID 34309930)
- [Valproic Acid affects reactive oxygen species metabolic process] which results in increased abundance of Reactive Oxygen Species, in Brain (PMID 34309959)
- [Valproic Acid affects reactive oxygen species metabolic process] which results in increased abundance of Reactive Oxygen Species, in Lung (PMID 34309930)
- Vitamin B 6 inhibits the reaction [[Valproic Acid affects reactive oxygen species metabolic process] which results in increased abundance of Reactive Oxygen Species], in Brain (PMID 34309959)
- Valproic Acid results in decreased regulation of blood pressure, in Cardiovascular System (PMID 20679181)
- Valproic Acid affects regulation of defecation, in Feces (PMID 32526256)
- Vitamin A deficiency affects the reaction [Valproic Acid affects regulation of defecation], in Feces (PMID 32526256)
- Valproic Acid results in decreased response to environmental enrichment (PMID 30404997)
- Valproic Acid results in decreased response to oxidative stress, in Cardiovascular System (PMID 20679181)
- [Ketamine co-treated with Midazolam co-treated with Valproic Acid] inhibits the reaction [[Sarin co-treated with [Atropine co-treated with trimethylene-bis(4-hydroxyiminomethylpyridinium)]] results in decreased response to psychosocial stress] (PMID 33823148)
- [Valproic Acid co-treated with Vitamin A deficiency] affects retinol metabolic process, in Serum (PMID 32526256)
- [[Valproic Acid co-treated with Vitamin A deficiency] affects retinol metabolic process] which affects the abundance of Vitamin A, in Serum (PMID 32526256)
- Lithium Chloride inhibits the reaction [Valproic Acid affects social behavior] (PMID 36535311)
- Resveratrol inhibits the reaction [Valproic Acid results in decreased social behavior] (PMID 29510222)
- syringic acid inhibits the reaction [Valproic Acid results in decreased social behavior] (PMID 37357844)
- Valproic Acid affects social behavior (PMID 36535311)
- Valproic Acid results in decreased social behavior (PMID 29427782, 29510222, 30404997)
- Valproic Acid results in decreased social behavior, in Brain (PMID 35254616)
- Vitamin A deficiency promotes the reaction [Valproic Acid results in decreased social behavior] (PMID 32526256)
- Vitamin A inhibits the reaction [Valproic Acid results in decreased social behavior] (PMID 35594946)
- Valproic Acid results in increased sodium ion homeostasis, in Tissues (PMID 28693025)
- [Valproic Acid results in increased sodium ion homeostasis] which results in decreased abundance of Sodium, in Tissues (PMID 28693025)
- Cysteine inhibits the reaction [Valproic Acid results in decreased superoxide dismutase activity], in Cerebral Cortex (PMID 28988495)
- Edaravone inhibits the reaction [Valproic Acid results in decreased superoxide dismutase activity], in Lung (PMID 34309930)
- Valproic Acid results in decreased superoxide dismutase activity, in Cerebral Cortex (PMID 28988495)
- Valproic Acid results in decreased superoxide dismutase activity, in Brain (PMID 34309959)
- Valproic Acid results in decreased superoxide dismutase activity, in Lung (PMID 34309930)
- Valproic Acid results in decreased superoxide dismutase activity, in Liver (PMID 34420476)
- Valproic Acid results in decreased superoxide dismutase activity, in Lens, Crystalline (PMID 25504687)
- Vitamin B 6 inhibits the reaction [Valproic Acid results in decreased superoxide dismutase activity], in Brain (PMID 34309959)
- Vitamin U inhibits the reaction [Valproic Acid results in decreased superoxide dismutase activity], in Liver (PMID 34420476)
- Vitamin U inhibits the reaction [Valproic Acid results in decreased superoxide dismutase activity], in Lens, Crystalline (PMID 25504687)
- Valproic Acid results in decreased swimming (PMID 29427782)
- Valproic Acid inhibits the reaction [oxotremorine M results in increased transmission of nerve impulse], in Hippocampus, Neurons, Cells, Cultured (PMID 26348896)
- Dietary Fats promotes the reaction [Valproic Acid results in decreased tricarboxylic acid cycle], in Liver (PMID 24442146)
- Valproic Acid results in decreased tricarboxylic acid cycle, in Liver (PMID 24442146)
- caffeic acid inhibits the reaction [Valproic Acid results in decreased urate metabolic process], in Serum (PMID 29968957)
- caffeic acid inhibits the reaction [[Valproic Acid results in decreased urate metabolic process] which results in increased abundance of Urea], in Serum (PMID 29968957)
- Valproic Acid results in decreased urate metabolic process, in Serum (PMID 29968957)
- [Valproic Acid results in decreased urate metabolic process] which results in increased abundance of Urea, in Serum (PMID 29968957)
- Valproic Acid affects vitamin A metabolic process, in Serum (PMID 35594946)
- [Valproic Acid affects vitamin A metabolic process] which results in decreased abundance of Vitamin A, in Serum (PMID 35594946)
- Valproic Acid inhibits the reaction [oxotremorine M results in decreased voltage-gated potassium channel activity], in Superior Cervical Ganglion, Neurons (PMID 26348896)
- Valproic Acid results in decreased xenobiotic transport across blood-brain barrier, in Blood-Brain Barrier (PMID 2117062)
- [Valproic Acid results in decreased xenobiotic transport across blood-brain barrier] which results in decreased transport of Acetic Acid, in Blood-Brain Barrier (PMID 2117062)
- [Valproic Acid results in decreased xenobiotic transport across blood-brain barrier] which results in decreased transport of Salicylic Acid, in Blood-Brain Barrier (PMID 2117062)
